hemgn (ZFIN:ZDB-GENE-121214-307)
Organism: Danio rerio
Type: Gene Ontology causal activity model

Annotated activities:
- hemgn acts causally upstream of or within erythrocyte differentiation [mutant phenotype: PMID 30097520]